Compound: 1-Phenylethylamine
KEGG compound C02455
Also called: alpha-Phenylethylamine; alpha-Methylbenzylamine

Properties:
  Formula: C8H11N
  Exact mass: 121.0891
  Mol weight: 121.18

Cross-references:
  CAS: 98-84-0 618-36-0
  PubChem: 5475
  ChEBI: 670
  NIKKAJI: J138.892D J66.056F
